MNXR165510: ceramide glucosyltransferase

Reaction: UDP + a beta-D-glucosyl-(1<->1')-N-acylsphing-4-enine = UDP-alpha-D-glucose + an N-acylsphing-4-enine
Not balanced or not checked.
Compounds:
- UDP (MNXM1102128; chebi:58223), C9H11N2O12P2, charge -3, SMILES O=C1C=CN([C@@H]2O[C@H](COP(=O)([O-])OP(=O)([O-])[O-])[C@@H](O)[C@H]2O)C(=O)N1
- a beta-D-glucosyl-(1<->1')-N-acylsphing-4-enine (MNXM1371166; chebi:22801), C25H46NO8*, charge 0, SMILES [*]C(=O)N[C@@H](CO[C@@H]1O[C@H](CO)[C@@H](O)[C@H](O)[C@H]1O)[C@H](O)/C=C/CCCCCCCCCCCCC
- UDP-alpha-D-glucose (MNXM1364019; chebi:58885), C15H22N2O17P2, charge -2, SMILES O=C1C=CN([C@@H]2O[C@H](COP(=O)([O-])OP(=O)([O-])O[C@H]3O[C@H](CO)[C@@H](O)[C@H](O)[C@H]3O)[C@@H](O)[C@H]2O)C(=O)N1
- an N-acylsphing-4-enine (MNXM1364138; chebi:52639), C19H36NO3*, charge 0, SMILES [*]C(=O)N[C@@H](CO)[C@H](O)/C=C/CCCCCCCCCCCCC
EC numbers: 2.4.1.80 (ceramide glucosyltransferase)

The same reaction in each source database:
- Rhea 12088: an N-acylsphing-4-enine + UDP-alpha-D-glucose = a beta-D-glucosyl-(1<->1')-N-acylsphing-4-enine + UDP + H(+)
